Pediatric Ependymoma: A Proteomics Perspective
Pediatric Ependymoma: A Proteomics Perspective. GEORGE TH TSANGARIS, et al. Cancer Genomics Proteomics. 2017 Mar-Apr;14(2):127-136. PMC5369312, Figure 4

. Signaling pathway network mined for proteins identified in pediatric ependymoma. Construction of the diagram was performed by the Ingenuity Pathway Analysis software, as described in the Materials and Methods section. Gray nodes indicate focus genes/proteins of ependymoma. Solid lines represent direct interactions between proteins. Direct interactions are defined as those where two proteins directly contact each other, with no intermediate step and usually comprise chemical modifications.

Possible Homo sapiens genes, matched automatically to the figure's text: ENO1, NME1, JUNB, TAPBP, PDIA3, PARK7, HMGB1, FOSL1, TP53, CAT, VIM, CALR, TP63, HBB, CANX, SP1, BCL2L1, MPO, GDF15, HLTF, MCL1, YWHAZ, YWHAQ
